Cellular oxidative and genotoxic stress responses converge on the AMPK/mTORC1 pathway
Defenses against Pro-oxidant Forces - Maintenance of Cellular and Genomic Integrity and Longevity. David Murray, et al. Radiat Res. 2018 Oct;190(4):331-349. PMC6203329, F2

Cellular oxidative and genotoxic stress responses converge on the AMPK/mTORC1 pathway. A major pathway regulating cellular homeostasis decisions after various stress situations involves the mTORC1 complex. Activation of the ATM kinase in the cytoplasm in response to oxidative stress leads to phosphorylation of the LKB1 tumor suppressor protein and engagement of the AMPK pathway. AMPK in turn activates the TSC2 protein and thereby negatively regulates mTORC1 signaling, thus inhibiting cell growth while promoting autophagy (). AMPK also inhibits mTORC1 by phosphorylating the raptor protein. This cytoplasm-derived AMPK-mTORC1 response does not require p53 function. Activation of ATM in response to genotoxic stress also engages the AMPK pathway, although this activation is p53-dependent and redox-independent and is mediated by the p53-regulated sestrins 1/2, but again results in the inhibition of mTORC1 (, ,). AMPK also regulates cytoplasmic stress granule formation after oxidative stress (). AMPK = AMP-activated protein kinase; ATM = ataxia-telangiectasia mutated; LKB1 = liver kinase B1; mTORC1 = mammalian target of rapamycin complex 1; TSC1/2 = tuberous sclerosis complex 1, 2; DSB = DNA double-strand break; Rheb = Ras homolog enriched in brain; raptor = regulatory-associated protein of mTOR.

Text mining of the figure suggests these Homo sapiens genes: ATM, TSC2, TSC1, RHEB
